Ortholog: nonribosomal peptide synthetase protein BlmVII
KEGG ortholog K16111
Symbol: blmVII

[Pathways]
* Nonribosomal peptide structures (map01054)

[Functional classification]
* KEGG Orthology (KO) > Brite Hierarchies > Protein families: metabolism > Polyketide biosynthesis proteins
* Polyketide biosynthesis proteins > Polyketide synthase (PKS) > PKS-NRPS hybrid > Bacterial type (modular) > Bleomycin synthetase

[References]
* Du L et al. The biosynthetic gene cluster for the antitumor drug bleomycin from Streptomyces verticillus ATCC15003 supporting functional interactions between nonribosomal peptide synthetases and a polyketide synthase. Chem Biol 7:623-42 (2000) doi:10.1016/S1074-5521(00)00011-9
